MNXR118069: RXN-13399.c

Reaction: diphosphate + (+)-Intermedeol = (2E,6E)-farnesyl diphosphate + H2O
Mass and charge balanced.
Compounds:
- diphosphate (MNXM11; chebi:33019), HO7P2, charge -3, SMILES [H]OP(=O)([O-])OP(=O)([O-])[O-]
- (+)-Intermedeol (MNXM98559; chebi:212339), C15H26O, charge 0, SMILES C=C(C)[C@@H]1CC[C@]2(C)CCC[C@](C)(O)[C@H]2C1
- (2E,6E)-farnesyl diphosphate (MNXM1363833; chebi:175763), C15H25O7P2, charge -3, SMILES CC(C)=CCC/C(C)=C/CC/C(C)=C/COP(=O)([O-])OP(=O)([O-])[O-]
- H2O (WATER; mnx:WATER), H2O, charge 0, SMILES [H]O[H]
EC numbers: 4.2.3; 4.2.3.-

The same reaction in each source database:
- MetaCyc RXN-13399: (2E,6E)-farnesyl diphosphate + H2O => intermedeol + diphosphate
- ModelSEED rxn23646 (RXN-13399.c): H2O + Farnesyldiphosphate = PPi + H+ + 1-naphthalenol, decahydro-1,4a-dimethyl-7-(1-methylethenyl)-, (1S,4aS,7R,8aS)-
